Organism: Homo sapiens
EC: 1.13.11.63
General function: Secondary metabolites biosynthesis, transport and catabolism
Specific function: Symmetrically cleaves beta-carotene into two molecules of retinal. The reaction proceeds in three stages, epoxidation of the 15,15'-double bond, hydration of the double bond leading to ring opening, and oxidative cleavage of the diol formed.
Domains: RPE65 (PF03055)

Reactions
beta-Carotene + Oxygen = Retinal (experimental data; R00032)
reaction R10083 (experimental data)
beta-Carotene-15,15'-epoxide + Water = 15,15'-Dihydroxy-beta-carotene (experimental data; R10084)
15,15'-Dihydroxy-beta-carotene + Acceptor = Retinal + Reduced acceptor (experimental data; R10085)

Pathways
Retinol metabolism (map00830); Retinol Metabolism (SMP00074); Vitamin A Deficiency (SMP00336)

Associated metabolites
beta-Carotene; Retinal; Fe2+; Oxygen; 9-cis-Retinal; beta-Carotene-15,15'-epoxide; Water; 15,15'-Dihydroxy-beta-carotene

Gene Ontology
Biological process: retinol metabolic process; steroid metabolic process; retinal metabolic process; vitamin A biosynthetic process
Cellular component: cytosol
Molecular function: metal ion binding; beta-carotene 15,15'-monooxygenase activity; monooxygenase activity

References
PMID 14702039, PMID 15489334, PMID 11401432, PMID 17951468

Protein: Beta,beta-carotene 15,15'-monooxygenase (gene BCMO1, UniProt Q9HAY6, HMDBP01568, locus 16q23.2); also called Beta-carotene dioxygenase 1